One subsystem of OptFlux repository model iOD907, a genome-scale metabolic model of Kluyveromyces lactis NRRL Y-1140: 760 reactions and 262 genes (part 4 of 8).

- C02336 beta-D-Fructose [extracellular] + C00366 Urate [cytoplasmic] ⇌ C02336 beta-D-Fructose [cytoplasmic] + C00366 Urate [extracellular]. T00239 6 0 C7 (1.0beta-D-Fructose(EXTR)+1.0Urate(CYTO)<=>1.0beta-D-Fructose(CYTO)+1.0Urate(EXTR)), encoded by HGT1_KLLA0A11110g or KLLA0A03223g or KLLA0C12309g or KLLA0E03037g or KLLA0E06755g or KLLA0F06853g or KLLA0F26246g or RAG1_KLLA0D13310g.
- C02336 beta-D-Fructose [extracellular] ⇌ C02336 beta-D-Fructose [cytoplasmic]. T00137 6 C7 (1.0beta-D-Fructose(EXTR)<=>1.0beta-D-Fructose(CYTO)), encoded by FRT1_KLLA0E09021g or HGT1_KLLA0A11110g or KLLA0A03223g or KLLA0B00264g or KLLA0C12309g or KLLA0D00253g or KLLA0D00374g or KLLA0D05379g or KLLA0D19953g or KLLA0E00287g or KLLA0E01783g or KLLA0E03037g or KLLA0E03829g or KLLA0E06755g or KLLA0E14653g or KLLA0E20945g or KLLA0E25015g or KLLA0F05181g or KLLA0F06853g or KLLA0F18106g or KLLA0F26246g or LAC12_KLLA0B14861g or RAG1_KLLA0D13310g.
- C00159 D-Mannose [extracellular] ⇌ C00159 D-Mannose [cytoplasmic]. T00139 C7 (1.0D-Mannose(EXTR)<=>1.0D-Mannose(CYTO)), encoded by FRT1_KLLA0E09021g or HGT1_KLLA0A11110g or KLLA0A03223g or KLLA0B00264g or KLLA0C12309g or KLLA0D00253g or KLLA0D00374g or KLLA0D05379g or KLLA0D19953g or KLLA0E00287g or KLLA0E01783g or KLLA0E03037g or KLLA0E06755g or KLLA0E14653g or KLLA0E20945g or KLLA0E25015g or KLLA0F05181g or KLLA0F06853g or KLLA0F26246g or LAC12_KLLA0B14861g or RAG1_KLLA0D13310g.
- C00001 H2O [mitochondrial] ⇌ C00001 H2O [cytoplasmic]. T H2O C4 (1.0H2O(MITO)<=>1.0H2O(CYTO)), no gene assigned.
- C00002 ATP [cytoplasmic] + C00001 H2O [cytoplasmic] + C00073 L-Methionine [extracellular] → C00009 Orthophosphate [cytoplasmic] + C00008 ADP [cytoplasmic] + C00073 L-Methionine [cytoplasmic]. T02699 0 0 900 0 0 C7 (1.0ATP(CYTO)+1.0H2O(CYTO)+1.0L-Methionine(EXTR)=>1.0Orthophosphate(CYTO)+1.0ADP(CYTO)+1.0L-Methionine(CYTO)), encoded by KLLA0D03476g.
- C00073 L-Methionine [cytoplasmic] + C00002 ATP [cytoplasmic] + C00001 H2O [cytoplasmic] → C00073 L-Methionine [extracellular] + C00009 Orthophosphate [cytoplasmic] + C00008 ADP [cytoplasmic]. T02790 1939 0 0 0 0 C7 (1.0L-Methionine(CYTO)+1.0ATP(CYTO)+1.0H2O(CYTO)=>1.0L-Methionine(EXTR)+1.0Orthophosphate(CYTO)+1.0ADP(CYTO)), encoded by DNF3_KLULA_DRS2_KLLA0E01651g or DRS2_KLULA_KLLA0A04015g or NEO1_KLULA_ALA2_KLLA0C08393g or SPF1_KLULA_KLLA0E22265g or YPK9_KLULA_KLLA0B08217g.
- C00073 L-Methionine [extracellular] → C00073 L-Methionine [cytoplasmic]. T01512 C7 (1.0L-Methionine(EXTR)=>1.0L-Methionine(CYTO)), encoded by KLLA0E00507g.
- C00080 H+ [extracellular] + C00073 L-Methionine [extracellular] → C00080 H+ [cytoplasmic] + C00073 L-Methionine [cytoplasmic]. T00922 1 0 C7 (1.0H+(EXTR)+1.0L-Methionine(EXTR)=>1.0H+(CYTO)+1.0L-Methionine(CYTO)), encoded by KLLA0A06666g or KLLA0A06886g or KLLA0A06930g or KLLA0A10813g or KLLA0A11770g or KLLA0B00385g or KLLA0B06776g or KLLA0B09922g or KLLA0B13233g or KLLA0B14685g or KLLA0C01606g or KLLA0C02277g or KLLA0C02343g or KLLA0C02365g or KLLA0C13277g or KLLA0C15521g or KLLA0C15873g or KLLA0D16830g or KLLA0E00507g or KLLA0E06931g or KLLA0E08559g or KLLA0E12959g or KLLA0E13795g or KLLA0E14675g or KLLA0E16281g or KLLA0E24993g or KLLA0F01012g or KLLA0F04125g or KLLA0F04257g or KLLA0F23419g or KLLA0F27093g.
- C11713 2-Naphthol [extracellular] + C00002 ATP [cytoplasmic] + C00001 H2O [cytoplasmic] → C11713 2-Naphthol [cytoplasmic] + C00009 Orthophosphate [cytoplasmic] + C00008 ADP [cytoplasmic]. T02699 0 0 19 0 0 C7 (1.02-Naphthol(EXTR)+1.0ATP(CYTO)+1.0H2O(CYTO)=>1.02-Naphthol(CYTO)+1.0Orthophosphate(CYTO)+1.0ADP(CYTO)), encoded by KLLA0D03476g.
- C11713 2-Naphthol [cytoplasmic] + C00002 ATP [cytoplasmic] + C00001 H2O [cytoplasmic] → C11713 2-Naphthol [extracellular] + C00009 Orthophosphate [cytoplasmic] + C00008 ADP [cytoplasmic]. T02578 0 0 19 0 0 C7 (1.02-Naphthol(CYTO)+1.0ATP(CYTO)+1.0H2O(CYTO)=>1.02-Naphthol(EXTR)+1.0Orthophosphate(CYTO)+1.0ADP(CYTO)), encoded by KLLA0D04554g or KLLA0F21692g.
- C00002 ATP [cytoplasmic] + C00001 H2O [cytoplasmic] + C16545_Tamoxifen N-oxide_C26H29NO2 [cytoplasmic] → C00009 Orthophosphate [cytoplasmic] + C00008 ADP [cytoplasmic] + C16545_Tamoxifen N-oxide_C26H29NO2 [extracellular]. T02578 0 0 935 0 0 C7 (1.0ATP(CYTO)+1.0H2O(CYTO)+1.0TamoxifenN-oxide(CYTO)=>1.0Orthophosphate(CYTO)+1.0ADP(CYTO)+1.0TamoxifenN-oxide(EXTR)), encoded by KLLA0D04554g or KLLA0F21692g.
- C00002 ATP [cytoplasmic] + C00001 H2O [cytoplasmic] + C16545_Tamoxifen N-oxide_C26H29NO2 [extracellular] → C00009 Orthophosphate [cytoplasmic] + C00008 ADP [cytoplasmic] + C16545_Tamoxifen N-oxide_C26H29NO2 [cytoplasmic]. T02699 0 0 935 0 0 C7 (1.0ATP(CYTO)+1.0H2O(CYTO)+1.0TamoxifenN-oxide(EXTR)=>1.0Orthophosphate(CYTO)+1.0ADP(CYTO)+1.0TamoxifenN-oxide(CYTO)), encoded by KLLA0D03476g.
- C03428_Presqualene diphosphate_C30H52O7P2 [cytoplasmic] + C00002 ATP [cytoplasmic] + C00001 H2O [cytoplasmic] → C03428_Presqualene diphosphate_C30H52O7P2 [extracellular] + C00009 Orthophosphate [cytoplasmic] + C00008 ADP [cytoplasmic]. T02790 596 0 0 0 0 C7 (1.0Presqualenediphosphate(CYTO)+1.0ATP(CYTO)+1.0H2O(CYTO)=>1.0Presqualenediphosphate(EXTR)+1.0Orthophosphate(CYTO)+1.0ADP(CYTO)), encoded by DNF3_KLULA_DRS2_KLLA0E01651g or DRS2_KLULA_KLLA0A04015g or NEO1_KLULA_ALA2_KLLA0C08393g or SPF1_KLULA_KLLA0E22265g or YPK9_KLULA_KLLA0B08217g.
- C00002 ATP [cytoplasmic] + C00001 H2O [cytoplasmic] + C00062 L-Arginine [extracellular] → C00009 Orthophosphate [cytoplasmic] + C00008 ADP [cytoplasmic] + C00062 L-Arginine [cytoplasmic]. T02699 0 0 907 0 0 C7 (1.0ATP(CYTO)+1.0H2O(CYTO)+1.0L-Arginine(EXTR)=>1.0Orthophosphate(CYTO)+1.0ADP(CYTO)+1.0L-Arginine(CYTO)), encoded by KLLA0D03476g.
- C00002 ATP [cytoplasmic] + C00001 H2O [cytoplasmic] + C00062 L-Arginine [cytoplasmic] → C00009 Orthophosphate [cytoplasmic] + C00008 ADP [cytoplasmic] + C00062 L-Arginine [extracellular]. T02578 0 0 907 0 0 C7 (1.0ATP(CYTO)+1.0H2O(CYTO)+1.0L-Arginine(CYTO)=>1.0Orthophosphate(CYTO)+1.0ADP(CYTO)+1.0L-Arginine(EXTR)), encoded by KLLA0D04554g or KLLA0F21692g.
- C00179 Agmatine [cytoplasmic] + C00062 L-Arginine [extracellular] ⇌ C00179 Agmatine [extracellular] + C00062 L-Arginine [cytoplasmic]. T01456 2 0 C7 (1.0Agmatine(CYTO)+1.0L-Arginine(EXTR)<=>1.0Agmatine(EXTR)+1.0L-Arginine(CYTO)), encoded by KLLA0A06886g or KLLA0A06930g.
- C00062 L-Arginine [extracellular] ⇌ C00062 L-Arginine [cytoplasmic]. T00747 2 C7 (1.0L-Arginine(EXTR)<=>1.0L-Arginine(CYTO)), encoded by KLLA0A04631g or KLLA0C18931g or KLLA0C19272g or KLLA0D19941g or KLLA0E09879g or KLLA0F01551g or KLLA0F13684g or KLLA0F17776g.
- C00792 D-Arginine [extracellular] + C00179 Agmatine [cytoplasmic] ⇌ C00792 D-Arginine [cytoplasmic] + C00179 Agmatine [extracellular]. T01456 1 0 C7 (1.0D-Arginine(EXTR)+1.0Agmatine(CYTO)<=>1.0D-Arginine(CYTO)+1.0Agmatine(EXTR)), encoded by KLLA0A06886g or KLLA0A06930g.
- C00792 D-Arginine [extracellular] ⇌ C00792 D-Arginine [cytoplasmic]. T00747 1 C7 (1.0D-Arginine(EXTR)<=>1.0D-Arginine(CYTO)), encoded by KLLA0A04631g or KLLA0C18931g or KLLA0C19272g or KLLA0D19941g or KLLA0E09879g or KLLA0F01551g or KLLA0F13684g or KLLA0F17776g.
- C00062 L-Arginine [extracellular] + C00047 L-Lysine [extracellular] → C00062 L-Arginine [cytoplasmic] + C00047 L-Lysine [cytoplasmic]. T01685 2 2 C7 (1.0L-Arginine(EXTR)+1.0L-Lysine(EXTR)=>1.0L-Arginine(CYTO)+1.0L-Lysine(CYTO)), encoded by KLLA0C03762g or KLLA0E21649g.
- C00047 L-Lysine [extracellular] ⇌ C00047 L-Lysine [cytoplasmic]. T00750 2 C7 (1.0L-Lysine(EXTR)<=>1.0L-Lysine(CYTO)), encoded by KLLA0A04631g or KLLA0A10439g or KLLA0C00220g or KLLA0C18931g or KLLA0C19272g or KLLA0D19941g or KLLA0D19945g or KLLA0E09879g or KLLA0F13684g or KLLA0F17776g.
- C00002 ATP [cytoplasmic] + C00001 H2O [cytoplasmic] + C00047 L-Lysine [cytoplasmic] → C00009 Orthophosphate [cytoplasmic] + C00008 ADP [cytoplasmic] + C00047 L-Lysine [extracellular]. T02578 0 0 83 0 0 C7 (1.0ATP(CYTO)+1.0H2O(CYTO)+1.0L-Lysine(CYTO)=>1.0Orthophosphate(CYTO)+1.0ADP(CYTO)+1.0L-Lysine(EXTR)), encoded by KLLA0D04554g or KLLA0F21692g.
- C00002 ATP [cytoplasmic] + C00001 H2O [cytoplasmic] + C00047 L-Lysine [extracellular] → C00009 Orthophosphate [cytoplasmic] + C00008 ADP [cytoplasmic] + C00047 L-Lysine [cytoplasmic]. T02699 0 0 83 0 0 C7 (1.0ATP(CYTO)+1.0H2O(CYTO)+1.0L-Lysine(EXTR)=>1.0Orthophosphate(CYTO)+1.0ADP(CYTO)+1.0L-Lysine(CYTO)), encoded by KLLA0D03476g.
- C00792 D-Arginine [extracellular] + C00047 L-Lysine [extracellular] → C00792 D-Arginine [cytoplasmic] + C00047 L-Lysine [cytoplasmic]. T01685 1 2 C7 (1.0D-Arginine(EXTR)+1.0L-Lysine(EXTR)=>1.0D-Arginine(CYTO)+1.0L-Lysine(CYTO)), encoded by KLLA0C03762g or KLLA0E21649g.
- C00080 H+ [extracellular] + C00047 L-Lysine [extracellular] → C00080 H+ [cytoplasmic] + C00047 L-Lysine [cytoplasmic]. T01121 2 0 C7 (1.0H+(EXTR)+1.0L-Lysine(EXTR)=>1.0H+(CYTO)+1.0L-Lysine(CYTO)), encoded by KLLA0A06666g or KLLA0A06886g or KLLA0A06930g or KLLA0A10813g or KLLA0A11770g or KLLA0B00385g or KLLA0B06776g or KLLA0B09922g or KLLA0B13233g or KLLA0B14685g or KLLA0C01606g or KLLA0C02277g or KLLA0C02343g or KLLA0C02365g or KLLA0C15521g or KLLA0C15873g or KLLA0D16830g or KLLA0E00507g or KLLA0E06931g or KLLA0E08559g or KLLA0E12959g or KLLA0E14675g or KLLA0E16281g or KLLA0E24993g or KLLA0F01012g or KLLA0F04125g or KLLA0F04257g or KLLA0F07645g or KLLA0F23419g or KLLA0F27093g.
- C00002 ATP [cytoplasmic] + C00001 H2O [cytoplasmic] + C00183 L-Valine [extracellular] → C00009 Orthophosphate [cytoplasmic] + C00008 ADP [cytoplasmic] + C00183 L-Valine [cytoplasmic]. T02699 0 0 906 0 0 C7 (1.0ATP(CYTO)+1.0H2O(CYTO)+1.0L-Valine(EXTR)=>1.0Orthophosphate(CYTO)+1.0ADP(CYTO)+1.0L-Valine(CYTO)), encoded by KLLA0D03476g.
- C00183 L-Valine [extracellular] ⇌ C00183 L-Valine [cytoplasmic]. T00744 C7 (1.0L-Valine(EXTR)<=>1.0L-Valine(CYTO)), encoded by KLLA0C07040g.
- C00002 ATP [cytoplasmic] + C00157 Phosphatidylcholine [extracellular] + C00001 H2O [cytoplasmic] → C00009 Orthophosphate [cytoplasmic] + C00008 ADP [cytoplasmic] + C00157 Phosphatidylcholine [cytoplasmic]. T02699 0 0 2078 0 0 C7 (1.0ATP(CYTO)+1.0Phosphatidylcholine(EXTR)+1.0H2O(CYTO)=>1.0Orthophosphate(CYTO)+1.0ADP(CYTO)+1.0Phosphatidylcholine(CYTO)), encoded by KLLA0D03476g.
- C00157 Phosphatidylcholine [cytoplasmic] + C00002 ATP [cytoplasmic] + C00001 H2O [cytoplasmic] → C00157 Phosphatidylcholine [extracellular] + C00009 Orthophosphate [cytoplasmic] + C00008 ADP [cytoplasmic]. T02790 1512 0 0 0 0 C7 (1.0Phosphatidylcholine(CYTO)+1.0ATP(CYTO)+1.0H2O(CYTO)=>1.0Phosphatidylcholine(EXTR)+1.0Orthophosphate(CYTO)+1.0ADP(CYTO)), encoded by DNF3_KLULA_DRS2_KLLA0E01651g or DRS2_KLULA_KLLA0A04015g or NEO1_KLULA_ALA2_KLLA0C08393g or SPF1_KLULA_KLLA0E22265g or YPK9_KLULA_KLLA0B08217g.
- C00157 Phosphatidylcholine [cytoplasmic] ⇌ C00157 Phosphatidylcholine [extracellular]. T00016 1863 C9 (1.0Phosphatidylcholine(CYTO)<=>1.0Phosphatidylcholine(EXTR)), encoded by GRP78_KLLA0D09559g or KLLA0E24157g.
- C00157 Phosphatidylcholine [extracellular] + C00002 ATP [cytoplasmic] + C00001 H2O [cytoplasmic] → C00157 Phosphatidylcholine [cytoplasmic] + C00009 Orthophosphate [cytoplasmic] + C00008 ADP [cytoplasmic]. T02991 C7 (1.0Phosphatidylcholine(EXTR)+1.0ATP(CYTO)+1.0H2O(CYTO)=>1.0Phosphatidylcholine(CYTO)+1.0Orthophosphate(CYTO)+1.0ADP(CYTO)), encoded by DNF1_KLULA_DNF2_KLLA0C17644g or DNF3_KLULA_DRS2_KLLA0E01651g or DRS2_KLULA_KLLA0A04015g or NEO1_KLULA_ALA2_KLLA0C08393g.
- C00002 ATP [cytoplasmic] + C00157 Phosphatidylcholine [cytoplasmic] + C00001 H2O [cytoplasmic] → C00009 Orthophosphate [cytoplasmic] + C00008 ADP [cytoplasmic] + C00157 Phosphatidylcholine [extracellular]. T02790 3810 0 0 0 0 C7 (1.0ATP(CYTO)+1.0Phosphatidylcholine(CYTO)+1.0H2O(CYTO)=>1.0Orthophosphate(CYTO)+1.0ADP(CYTO)+1.0Phosphatidylcholine(EXTR)), encoded by DNF3_KLULA_DRS2_KLLA0E01651g or DRS2_KLULA_KLLA0A04015g or KLLA0D03476g or KLLA0D04554g or KLLA0F21692g or NEO1_KLULA_ALA2_KLLA0C08393g or SPF1_KLULA_KLLA0E22265g or YPK9_KLULA_KLLA0B08217g.
- C00002 ATP [cytoplasmic] + C00001 H2O [cytoplasmic] + C00794 D-Sorbitol [cytoplasmic] → C00009 Orthophosphate [cytoplasmic] + C00008 ADP [cytoplasmic] + C00794 D-Sorbitol [extracellular]. T02578 0 0 1238 0 0 C7 (1.0ATP(CYTO)+1.0H2O(CYTO)+1.0D-Sorbitol(CYTO)=>1.0Orthophosphate(CYTO)+1.0ADP(CYTO)+1.0D-Sorbitol(EXTR)), encoded by KLLA0D04554g or KLLA0F21692g.
- C00002 ATP [cytoplasmic] + C00001 H2O [cytoplasmic] + C00794 D-Sorbitol [extracellular] → C00009 Orthophosphate [cytoplasmic] + C00008 ADP [cytoplasmic] + C00794 D-Sorbitol [cytoplasmic]. T02699 0 0 1238 0 0 C7 (1.0ATP(CYTO)+1.0H2O(CYTO)+1.0D-Sorbitol(EXTR)=>1.0Orthophosphate(CYTO)+1.0ADP(CYTO)+1.0D-Sorbitol(CYTO)), encoded by KLLA0D03476g.
- C00002 ATP [cytoplasmic] + C00001 H2O [cytoplasmic] + C07108 Tamoxifen [cytoplasmic] → C00009 Orthophosphate [cytoplasmic] + C00008 ADP [cytoplasmic] + C07108 Tamoxifen [extracellular]. T02578 0 0 2494 0 0 C7 (1.0ATP(CYTO)+1.0H2O(CYTO)+1.0Tamoxifen(CYTO)=>1.0Orthophosphate(CYTO)+1.0ADP(CYTO)+1.0Tamoxifen(EXTR)), encoded by KLLA0D04554g or KLLA0F21692g.
- C00002 ATP [cytoplasmic] + C00001 H2O [cytoplasmic] + C07108 Tamoxifen [extracellular] → C00009 Orthophosphate [cytoplasmic] + C00008 ADP [cytoplasmic] + C07108 Tamoxifen [cytoplasmic]. T02699 0 0 2494 0 0 C7 (1.0ATP(CYTO)+1.0H2O(CYTO)+1.0Tamoxifen(EXTR)=>1.0Orthophosphate(CYTO)+1.0ADP(CYTO)+1.0Tamoxifen(CYTO)), encoded by KLLA0D03476g.
- C00129_Isopentenyl diphosphate_C5H12O7P2 [cytoplasmic] + C00002 ATP [cytoplasmic] + C00001 H2O [cytoplasmic] → C00129_Isopentenyl diphosphate_C5H12O7P2 [extracellular] + C00009 Orthophosphate [cytoplasmic] + C00008 ADP [cytoplasmic]. T02790 553 0 0 0 0 C7 (1.0Isopentenyldiphosphate(CYTO)+1.0ATP(CYTO)+1.0H2O(CYTO)=>1.0Isopentenyldiphosphate(EXTR)+1.0Orthophosphate(CYTO)+1.0ADP(CYTO)), encoded by DNF3_KLULA_DRS2_KLLA0E01651g or DRS2_KLULA_KLLA0A04015g or NEO1_KLULA_ALA2_KLLA0C08393g or SPF1_KLULA_KLLA0E22265g or YPK9_KLULA_KLLA0B08217g.
- C00002 ATP [cytoplasmic] + C00001 H2O [cytoplasmic] + C00019 S-Adenosyl-L-methionine [cytoplasmic] → C00009 Orthophosphate [cytoplasmic] + C00008 ADP [cytoplasmic] + C00019 S-Adenosyl-L-methionine [extracellular]. T02578 0 0 1108 0 0 C7 (1.0ATP(CYTO)+1.0H2O(CYTO)+1.0S-Adenosyl-L-methionine(CYTO)=>1.0Orthophosphate(CYTO)+1.0ADP(CYTO)+1.0S-Adenosyl-L-methionine(EXTR)), encoded by KLLA0D04554g or KLLA0F21692g.
- C00019 S-Adenosyl-L-methionine [extracellular] ⇌ C00019 S-Adenosyl-L-methionine [cytoplasmic]. T01918 272 C7 (1.0S-Adenosyl-L-methionine(EXTR)<=>1.0S-Adenosyl-L-methionine(CYTO)), encoded by KLLA0F15862g.
- C00019 S-Adenosyl-L-methionine [cytoplasmic] ⇌ C00019 S-Adenosyl-L-methionine [extracellular]. T00016 3362 C9 (1.0S-Adenosyl-L-methionine(CYTO)<=>1.0S-Adenosyl-L-methionine(EXTR)), encoded by GRP78_KLLA0D09559g.
- C00002 ATP [cytoplasmic] + C00001 H2O [cytoplasmic] + C00019 S-Adenosyl-L-methionine [extracellular] → C00009 Orthophosphate [cytoplasmic] + C00008 ADP [cytoplasmic] + C00019 S-Adenosyl-L-methionine [cytoplasmic]. T02699 0 0 1108 0 0 C7 (1.0ATP(CYTO)+1.0H2O(CYTO)+1.0S-Adenosyl-L-methionine(EXTR)=>1.0Orthophosphate(CYTO)+1.0ADP(CYTO)+1.0S-Adenosyl-L-methionine(CYTO)), encoded by KLLA0D03476g.
- C00002 ATP [cytoplasmic] + C00001 H2O [cytoplasmic] + C00212 Adenosine [cytoplasmic] → C00009 Orthophosphate [cytoplasmic] + C00008 ADP [cytoplasmic] + C00212 Adenosine [extracellular]. T02578 0 0 1110 0 0 C7 (1.0ATP(CYTO)+1.0H2O(CYTO)+1.0Adenosine(CYTO)=>1.0Orthophosphate(CYTO)+1.0ADP(CYTO)+1.0Adenosine(EXTR)), encoded by KLLA0D04554g or KLLA0F21692g.
- C00212 Adenosine [extracellular] ⇌ C00212 Adenosine [cytoplasmic]. T01918 274 C7 (1.0Adenosine(EXTR)<=>1.0Adenosine(CYTO)), encoded by KLLA0F15862g.
- C00002 ATP [cytoplasmic] + C00001 H2O [cytoplasmic] + C00212 Adenosine [extracellular] → C00009 Orthophosphate [cytoplasmic] + C00008 ADP [cytoplasmic] + C00212 Adenosine [cytoplasmic]. T02699 0 0 1110 0 0 C7 (1.0ATP(CYTO)+1.0H2O(CYTO)+1.0Adenosine(EXTR)=>1.0Orthophosphate(CYTO)+1.0ADP(CYTO)+1.0Adenosine(CYTO)), encoded by KLLA0D03476g.
- C06102_Adipate semialdehyde_C6H10O3 [cytoplasmic] + C00002 ATP [cytoplasmic] + C00001 H2O [cytoplasmic] → C06102_Adipate semialdehyde_C6H10O3 [extracellular] + C00009 Orthophosphate [cytoplasmic] + C00008 ADP [cytoplasmic]. T02790 537 0 0 0 0 C7 (1.0Adipatesemialdehyde(CYTO)+1.0ATP(CYTO)+1.0H2O(CYTO)=>1.0Adipatesemialdehyde(EXTR)+1.0Orthophosphate(CYTO)+1.0ADP(CYTO)), encoded by DNF3_KLULA_DRS2_KLLA0E01651g or DRS2_KLULA_KLLA0A04015g or NEO1_KLULA_ALA2_KLLA0C08393g or SPF1_KLULA_KLLA0E22265g or YPK9_KLULA_KLLA0B08217g.
- C06102_Adipate semialdehyde_C6H10O3 [cytoplasmic] ⇌ C06102_Adipate semialdehyde_C6H10O3 [extracellular]. T00016 874 C9 (1.0Adipatesemialdehyde(CYTO)<=>1.0Adipatesemialdehyde(EXTR)), encoded by GRP78_KLLA0D09559g or KLLA0E15423g.
- C00002 ATP [cytoplasmic] + C00153 Nicotinamide [cytoplasmic] + C00001 H2O [cytoplasmic] → C00009 Orthophosphate [cytoplasmic] + C00008 ADP [cytoplasmic] + C00153 Nicotinamide [extracellular]. T02578 0 0 2449 0 0 C7 (1.0ATP(CYTO)+1.0Nicotinamide(CYTO)+1.0H2O(CYTO)=>1.0Orthophosphate(CYTO)+1.0ADP(CYTO)+1.0Nicotinamide(EXTR)), encoded by KLLA0D04554g or KLLA0F21692g.
- C00002 ATP [cytoplasmic] + C00153 Nicotinamide [extracellular] + C00001 H2O [cytoplasmic] → C00009 Orthophosphate [cytoplasmic] + C00008 ADP [cytoplasmic] + C00153 Nicotinamide [cytoplasmic]. T02699 0 0 2449 0 0 C7 (1.0ATP(CYTO)+1.0Nicotinamide(EXTR)+1.0H2O(CYTO)=>1.0Orthophosphate(CYTO)+1.0ADP(CYTO)+1.0Nicotinamide(CYTO)), encoded by KLLA0D03476g.
- C00148 L-Proline [cytoplasmic] + C00002 ATP [cytoplasmic] + C00001 H2O [cytoplasmic] → C00009 Orthophosphate [cytoplasmic] + C00148 L-Proline [extracellular] + C00008 ADP [cytoplasmic]. T02578 0 0 2446 0 0 C7 (1.0L-Proline(CYTO)+1.0ATP(CYTO)+1.0H2O(CYTO)=>1.0Orthophosphate(CYTO)+1.0L-Proline(EXTR)+1.0ADP(CYTO)), encoded by KLLA0D04554g or KLLA0F21692g.
- C00148 L-Proline [extracellular] + C00002 ATP [cytoplasmic] + C00001 H2O [cytoplasmic] → C00009 Orthophosphate [cytoplasmic] + C00148 L-Proline [cytoplasmic] + C00008 ADP [cytoplasmic]. T02699 0 0 2446 0 0 C7 (1.0L-Proline(EXTR)+1.0ATP(CYTO)+1.0H2O(CYTO)=>1.0Orthophosphate(CYTO)+1.0L-Proline(CYTO)+1.0ADP(CYTO)), encoded by KLLA0D03476g.
- C00001 H2O [cytoplasmic] + C00249_Hexadecanoic acid_C16H32O2 [extracellular] + C00002 ATP [cytoplasmic] → C00009 Orthophosphate [cytoplasmic] + C00249_Hexadecanoic acid_C16H32O2 [cytoplasmic] + C00008 ADP [cytoplasmic]. T02650 C7 (1.0Hexadecanoicacid(EXTR)+1.0ATP(CYTO)+1.0H2O(CYTO)=>1.0Hexadecanoicacid(CYTO)+1.0Orthophosphate(CYTO)+1.0ADP(CYTO)), encoded by KLLA0F11484g.
- C00249_Hexadecanoic acid_C16H32O2 [cytoplasmic] + C00002 ATP [cytoplasmic] + C00001 H2O [cytoplasmic] → C00249_Hexadecanoic acid_C16H32O2 [extracellular] + C00009 Orthophosphate [cytoplasmic] + C00008 ADP [cytoplasmic]. T02790 2649 0 0 0 0 C7 (1.0Hexadecanoicacid(CYTO)+1.0ATP(CYTO)+1.0H2O(CYTO)=>1.0Hexadecanoicacid(EXTR)+1.0Orthophosphate(CYTO)+1.0ADP(CYTO)), encoded by DNF3_KLULA_DRS2_KLLA0E01651g or DRS2_KLULA_KLLA0A04015g or NEO1_KLULA_ALA2_KLLA0C08393g or SPF1_KLULA_KLLA0E22265g or YPK9_KLULA_KLLA0B08217g.
- C00001 H2O [cytoplasmic] + C00002 ATP [cytoplasmic] + C05437 Zymosterol [extracellular] → C00009 Orthophosphate [cytoplasmic] + C00008 ADP [cytoplasmic] + C05437 Zymosterol [cytoplasmic]. T02674 55 0 0 0 0 C7 (1.0Zymosterol(EXTR)+1.0ATP(CYTO)+1.0H2O(CYTO)=>1.0Zymosterol(CYTO)+1.0Orthophosphate(CYTO)+1.0ADP(CYTO)), encoded by KLLA0D03476g or KLLA0F21692g.
- C05437 Zymosterol [extracellular] ⇌ C05437 Zymosterol [cytoplasmic]. T03183 55 C7 (1.0Zymosterol(EXTR)<=>1.0Zymosterol(CYTO)), encoded by KLLA0D18601g.
- C05437 Zymosterol [cytoplasmic] + C00002 ATP [cytoplasmic] + C00001 H2O [cytoplasmic] → C05437 Zymosterol [extracellular] + C00009 Orthophosphate [cytoplasmic] + C00008 ADP [cytoplasmic]. T02790 3609 0 0 0 0 C7 (1.0Zymosterol(CYTO)+1.0ATP(CYTO)+1.0H2O(CYTO)=>1.0Zymosterol(EXTR)+1.0Orthophosphate(CYTO)+1.0ADP(CYTO)), encoded by DNF3_KLULA_DRS2_KLLA0E01651g or DRS2_KLULA_KLLA0A04015g or NEO1_KLULA_ALA2_KLLA0C08393g or SPF1_KLULA_KLLA0E22265g or YPK9_KLULA_KLLA0B08217g.
- C00002 ATP [cytoplasmic] + C00001 H2O [cytoplasmic] + C06124_Sphingosine 1-phosphate_C18H38NO5P [cytoplasmic] → C00009 Orthophosphate [cytoplasmic] + C00008 ADP [cytoplasmic] + C06124_Sphingosine 1-phosphate_C18H38NO5P [extracellular]. T02578 0 0 312 0 0 C7 (1.0ATP(CYTO)+1.0H2O(CYTO)+1.0Sphingosine1-phosphate(CYTO)=>1.0Orthophosphate(CYTO)+1.0ADP(CYTO)+1.0Sphingosine1-phosphate(EXTR)), encoded by DNF3_KLULA_DRS2_KLLA0E01651g or DRS2_KLULA_KLLA0A04015g or KLLA0D04554g or KLLA0F21692g or NEO1_KLULA_ALA2_KLLA0C08393g or SPF1_KLULA_KLLA0E22265g or YPK9_KLULA_KLLA0B08217g.
- C00002 ATP [cytoplasmic] + C00001 H2O [cytoplasmic] + C06124_Sphingosine 1-phosphate_C18H38NO5P [extracellular] → C00009 Orthophosphate [cytoplasmic] + C00008 ADP [cytoplasmic] + C06124_Sphingosine 1-phosphate_C18H38NO5P [cytoplasmic]. T02699 0 0 312 0 0 C7 (1.0ATP(CYTO)+1.0H2O(CYTO)+1.0Sphingosine1-phosphate(EXTR)=>1.0Orthophosphate(CYTO)+1.0ADP(CYTO)+1.0Sphingosine1-phosphate(CYTO)), encoded by KLLA0D03476g.
- C04884 N-Acetyl-D-galactosaminyl-(N-acetylneuraminyl)-D-galactosyl-D-glucosylceramide [cytoplasmic] + C00002 ATP [cytoplasmic] + C00001 H2O [cytoplasmic] → C04884 N-Acetyl-D-galactosaminyl-(N-acetylneuraminyl)-D-galactosyl-D-glucosylceramide [extracellular] + C00009 Orthophosphate [cytoplasmic] + C00008 ADP [cytoplasmic]. T02790 233 0 0 0 0 C7 (1.0N-Acetyl-D-galactosaminyl-(N-acetylneuraminyl)-D-galactosyl-D-glucosylceramide(CYTO)+1.0ATP(CYTO)+1.0H2O(CYTO)=>1.0N-Acetyl-D-galactosaminyl-(N-acetylneuraminyl)-D-galactosyl-D-glucosylceramide(EXTR)+1.0Orthophosphate(CYTO)+1.0ADP(CYTO)), encoded by DNF3_KLULA_DRS2_KLLA0E01651g or DRS2_KLULA_KLLA0A04015g or NEO1_KLULA_ALA2_KLLA0C08393g or SPF1_KLULA_KLLA0E22265g or YPK9_KLULA_KLLA0B08217g.
- C05861 alpha-D-Mannosyl-beta-D-mannosyl-diacetylchitobiosyldiphosphodolichol C48H84N2O27P2(C5H8)n [cytoplasmic] + C00002 ATP [cytoplasmic] + C00001 H2O [cytoplasmic] → C05861 alpha-D-Mannosyl-beta-D-mannosyl-diacetylchitobiosyldiphosphodolichol C48H84N2O27P2(C5H8)n [extracellular] + C00009 Orthophosphate [cytoplasmic] + C00008 ADP [cytoplasmic]. T02790 2349 0 0 0 0 C7 (1.0alpha-D-Mannosyl-beta-D-mannosyl-diacetylchitobiosyldiphosphodolichol(CYTO)+1.0ATP(CYTO)+1.0H2O(CYTO)=>1.0alpha-D-Mannosyl-beta-D-mannosyl-diacetylchitobiosyldiphosphodolichol(EXTR)+1.0Orthophosphate(CYTO)+1.0ADP(CYTO)), encoded by DNF3_KLULA_DRS2_KLLA0E01651g or DRS2_KLULA_KLLA0A04015g or NEO1_KLULA_ALA2_KLLA0C08393g or SPF1_KLULA_KLLA0E22265g or YPK9_KLULA_KLLA0B08217g.
- C00001 H2O [cytoplasmic] + C00002 ATP [cytoplasmic] + C01694 Ergosterol [extracellular] → C00009 Orthophosphate [cytoplasmic] + C00008 ADP [cytoplasmic] + C01694 Ergosterol [cytoplasmic]. T02674 57 0 0 0 0 C7 (1.0Ergosterol(EXTR)+1.0ATP(CYTO)+1.0H2O(CYTO)=>1.0Ergosterol(CYTO)+1.0Orthophosphate(CYTO)+1.0ADP(CYTO)), encoded by KLLA0D03476g or KLLA0F21692g.
- C01694 Ergosterol [extracellular] ⇌ C01694 Ergosterol [cytoplasmic]. T03183 57 C7 (1.0Ergosterol(EXTR)<=>1.0Ergosterol(CYTO)), encoded by KLLA0D18601g.
- C01694 Ergosterol [cytoplasmic] ⇌ C01694 Ergosterol [endoplasmic_reticulum]. T Ergosterol C8 (Ergosterol(CYTO)<=>Ergosterol(E.R.)), no gene assigned.
- C01694 Ergosterol [cytoplasmic] + C00002 ATP [cytoplasmic] + C00001 H2O [cytoplasmic] → C01694 Ergosterol [extracellular] + C00009 Orthophosphate [cytoplasmic] + C00008 ADP [cytoplasmic]. T02790 1344 0 0 0 0 C7 (1.0Ergosterol(CYTO)+1.0ATP(CYTO)+1.0H2O(CYTO)=>1.0Ergosterol(EXTR)+1.0Orthophosphate(CYTO)+1.0ADP(CYTO)), encoded by DNF3_KLULA_DRS2_KLLA0E01651g or DRS2_KLULA_KLLA0A04015g or NEO1_KLULA_ALA2_KLLA0C08393g or SPF1_KLULA_KLLA0E22265g or YPK9_KLULA_KLLA0B08217g.
- C00341_Geranyl diphosphate_C10H20O7P2 [cytoplasmic] + C00002 ATP [cytoplasmic] + C00001 H2O [cytoplasmic] → C00341_Geranyl diphosphate_C10H20O7P2 [extracellular] + C00009 Orthophosphate [cytoplasmic] + C00008 ADP [cytoplasmic]. T02790 2354 0 0 0 0 C7 (1.0Geranyldiphosphate(CYTO)+1.0ATP(CYTO)+1.0H2O(CYTO)=>1.0Geranyldiphosphate(EXTR)+1.0Orthophosphate(CYTO)+1.0ADP(CYTO)), encoded by DNF3_KLULA_DRS2_KLLA0E01651g or DRS2_KLULA_KLLA0A04015g or NEO1_KLULA_ALA2_KLLA0C08393g or SPF1_KLULA_KLLA0E22265g or YPK9_KLULA_KLLA0B08217g.
- C06125 Sulfatide [cytoplasmic] + C00002 ATP [cytoplasmic] + C00001 H2O [cytoplasmic] → C06125 Sulfatide [extracellular] + C00009 Orthophosphate [cytoplasmic] + C00008 ADP [cytoplasmic]. T02790 237 0 0 0 0 C7 (1.0Sulfatide(CYTO)+1.0ATP(CYTO)+1.0H2O(CYTO)=>1.0Sulfatide(EXTR)+1.0Orthophosphate(CYTO)+1.0ADP(CYTO)), encoded by DNF3_KLULA_DRS2_KLLA0E01651g or DRS2_KLULA_KLLA0A04015g or NEO1_KLULA_ALA2_KLLA0C08393g or SPF1_KLULA_KLLA0E22265g or YPK9_KLULA_KLLA0B08217g.
- C01054 (S)-2,3-Epoxysqualene [cytoplasmic] + C00002 ATP [cytoplasmic] + C00001 H2O [cytoplasmic] → C01054 (S)-2,3-Epoxysqualene [extracellular] + C00009 Orthophosphate [cytoplasmic] + C00008 ADP [cytoplasmic]. T02790 4191 0 0 0 0 C7 (1.0(S)-2,3-Epoxysqualene(CYTO)+1.0ATP(CYTO)+1.0H2O(CYTO)=>1.0(S)-2,3-Epoxysqualene(EXTR)+1.0Orthophosphate(CYTO)+1.0ADP(CYTO)), encoded by DNF3_KLULA_DRS2_KLLA0E01651g or DRS2_KLULA_KLLA0A04015g or NEO1_KLULA_ALA2_KLLA0C08393g or SPF1_KLULA_KLLA0E22265g or YPK9_KLULA_KLLA0B08217g.
- C06010 (S)-2-Acetolactate [cytoplasmic] + C00002 ATP [cytoplasmic] + C00001 H2O [cytoplasmic] → C06010 (S)-2-Acetolactate [extracellular] + C00009 Orthophosphate [cytoplasmic] + C00008 ADP [cytoplasmic]. T02790 4173 0 0 0 0 C7 (1.0(S)-2-Acetolactate(CYTO)+1.0ATP(CYTO)+1.0H2O(CYTO)=>1.0(S)-2-Acetolactate(EXTR)+1.0Orthophosphate(CYTO)+1.0ADP(CYTO)), encoded by DNF3_KLULA_DRS2_KLLA0E01651g or DRS2_KLULA_KLLA0A04015g or NEO1_KLULA_ALA2_KLLA0C08393g or SPF1_KLULA_KLLA0E22265g or YPK9_KLULA_KLLA0B08217g.
- C00077 L-Ornithine [extracellular] + C00002 ATP [cytoplasmic] + C00001 H2O [cytoplasmic] → C00077 L-Ornithine [cytoplasmic] + C00009 Orthophosphate [cytoplasmic] + C00008 ADP [cytoplasmic]. T02699 0 0 1605 0 0 C7 (1.0L-Ornithine(EXTR)+1.0ATP(CYTO)+1.0H2O(CYTO)=>1.0L-Ornithine(CYTO)+1.0Orthophosphate(CYTO)+1.0ADP(CYTO)), encoded by KLLA0D03476g.
- C00077 L-Ornithine [cytoplasmic] + C00002 ATP [cytoplasmic] + C00001 H2O [cytoplasmic] → C00077 L-Ornithine [extracellular] + C00009 Orthophosphate [cytoplasmic] + C00008 ADP [cytoplasmic]. T02578 0 0 1605 0 0 C7 (1.0L-Ornithine(CYTO)+1.0ATP(CYTO)+1.0H2O(CYTO)=>1.0L-Ornithine(EXTR)+1.0Orthophosphate(CYTO)+1.0ADP(CYTO)), encoded by KLLA0D04554g or KLLA0F21692g.
- C00077 L-Ornithine [extracellular] + C00080 H+ [extracellular] → C00077 L-Ornithine [cytoplasmic] + C00080 H+ [cytoplasmic]. T01403 1 0 C7 (1.0L-Ornithine(EXTR)+1.0H+(EXTR)=>1.0L-Ornithine(CYTO)+1.0H+(CYTO)), encoded by KLLA0A06886g or KLLA0A06930g or KLLA0A10813g or KLLA0A11770g or KLLA0B06776g or KLLA0B09922g or KLLA0B13233g or KLLA0B14685g or KLLA0C01606g or KLLA0C02343g or KLLA0C02365g or KLLA0C15873g or KLLA0D16830g or KLLA0E16281g or KLLA0F01012g or KLLA0F23419g or KLLA0F27093g.
- C04840 3beta-Hydroxy-4beta-methyl-5alpha-cholest-7-ene-4alpha-carboxylate [cytoplasmic] + C00002 ATP [cytoplasmic] + C00001 H2O [cytoplasmic] → C04840 3beta-Hydroxy-4beta-methyl-5alpha-cholest-7-ene-4alpha-carboxylate [extracellular] + C00009 Orthophosphate [cytoplasmic] + C00008 ADP [cytoplasmic]. T02790 4037 0 0 0 0 C7 (1.03beta-Hydroxy-4beta-methyl-5alpha-cholest-7-ene-4alpha-carboxylate(CYTO)+1.0ATP(CYTO)+1.0H2O(CYTO)=>1.03beta-Hydroxy-4beta-methyl-5alpha-cholest-7-ene-4alpha-carboxylate(EXTR)+1.0Orthophosphate(CYTO)+1.0ADP(CYTO)), encoded by DNF3_KLULA_DRS2_KLLA0E01651g or DRS2_KLULA_KLLA0A04015g or NEO1_KLULA_ALA2_KLLA0C08393g or SPF1_KLULA_KLLA0E22265g or YPK9_KLULA_KLLA0B08217g.
- C00002 ATP [cytoplasmic] + C00001 H2O [cytoplasmic] + C01717_4-Hydroxy-2-quinolinecarboxylic acid_C10H7NO3 [extracellular] → C00009 Orthophosphate [cytoplasmic] + C00008 ADP [cytoplasmic] + C01717_4-Hydroxy-2-quinolinecarboxylic acid_C10H7NO3 [cytoplasmic]. T02699 0 0 157 0 0 C7 (1.0ATP(CYTO)+1.0H2O(CYTO)+1.04-Hydroxy-2-quinolinecarboxylicacid(EXTR)=>1.0Orthophosphate(CYTO)+1.0ADP(CYTO)+1.04-Hydroxy-2-quinolinecarboxylicacid(CYTO)), encoded by KLLA0D03476g.
- C00002 ATP [cytoplasmic] + C00001 H2O [cytoplasmic] + C01717_4-Hydroxy-2-quinolinecarboxylic acid_C10H7NO3 [cytoplasmic] → C00009 Orthophosphate [cytoplasmic] + C00008 ADP [cytoplasmic] + C01717_4-Hydroxy-2-quinolinecarboxylic acid_C10H7NO3 [extracellular]. T02578 0 0 157 0 0 C7 (1.0ATP(CYTO)+1.0H2O(CYTO)+1.04-Hydroxy-2-quinolinecarboxylicacid(CYTO)=>1.0Orthophosphate(CYTO)+1.0ADP(CYTO)+1.04-Hydroxy-2-quinolinecarboxylicacid(EXTR)), encoded by KLLA0D04554g or KLLA0F21692g.
- C00641 1,2-Diacyl-sn-glycerol [cytoplasmic] + C00002 ATP [cytoplasmic] + C00001 H2O [cytoplasmic] → C00641 1,2-Diacyl-sn-glycerol [extracellular] + C00009 Orthophosphate [cytoplasmic] + C00008 ADP [cytoplasmic]. T02790 1663 0 0 0 0 C7 (1.01,2-Diacyl-sn-glycerol(CYTO)+1.0ATP(CYTO)+1.0H2O(CYTO)=>1.01,2-Diacyl-sn-glycerol(EXTR)+1.0Orthophosphate(CYTO)+1.0ADP(CYTO)), encoded by DNF3_KLULA_DRS2_KLLA0E01651g or DRS2_KLULA_KLLA0A04015g or NEO1_KLULA_ALA2_KLLA0C08393g or SPF1_KLULA_KLLA0E22265g or YPK9_KLULA_KLLA0B08217g.
- C00002 ATP [cytoplasmic] + C00001 H2O [cytoplasmic] + C00082 L-Tyrosine [extracellular] → C00009 Orthophosphate [cytoplasmic] + C00008 ADP [cytoplasmic] + C00082 L-Tyrosine [cytoplasmic]. T02699 0 0 751 0 0 C7 (1.0ATP(CYTO)+1.0H2O(CYTO)+1.0L-Tyrosine(EXTR)=>1.0Orthophosphate(CYTO)+1.0ADP(CYTO)+1.0L-Tyrosine(CYTO)), encoded by KLLA0D03476g.
- C00082 L-Tyrosine [extracellular] ⇌ C00082 L-Tyrosine [cytoplasmic]. T00751 C7 (1.0L-Tyrosine(EXTR)<=>1.0L-Tyrosine(CYTO)), encoded by KLLA0A04631g or KLLA0C18931g or KLLA0C19272g or KLLA0D19941g or KLLA0E09879g or KLLA0F13684g or KLLA0F17776g.
- C00002 ATP [cytoplasmic] + C00001 H2O [cytoplasmic] + C00082 L-Tyrosine [cytoplasmic] → C00009 Orthophosphate [cytoplasmic] + C00008 ADP [cytoplasmic] + C00082 L-Tyrosine [extracellular]. T02578 0 0 751 0 0 C7 (1.0ATP(CYTO)+1.0H2O(CYTO)+1.0L-Tyrosine(CYTO)=>1.0Orthophosphate(CYTO)+1.0ADP(CYTO)+1.0L-Tyrosine(EXTR)), encoded by KLLA0D04554g or KLLA0F21692g.
- C00082 L-Tyrosine [extracellular] + C00080 H+ [extracellular] → C00082 L-Tyrosine [cytoplasmic] + C00080 H+ [cytoplasmic]. T00929 C7 (1.0L-Tyrosine(EXTR)+1.0H+(EXTR)=>1.0L-Tyrosine(CYTO)+1.0H+(CYTO)), encoded by KLLA0A06666g or KLLA0A06886g or KLLA0A06930g or KLLA0A10813g or KLLA0A11770g or KLLA0B00385g or KLLA0B06776g or KLLA0B09922g or KLLA0B13233g or KLLA0B14685g or KLLA0C01606g or KLLA0C02277g or KLLA0C02343g or KLLA0C02365g or KLLA0C13277g or KLLA0C15521g or KLLA0C15873g or KLLA0D09779g or KLLA0D16830g or KLLA0E00507g or KLLA0E06931g or KLLA0E08559g or KLLA0E12959g or KLLA0E13795g or KLLA0E14675g or KLLA0E16281g or KLLA0E24993g or KLLA0F01012g or KLLA0F04125g or KLLA0F04257g or KLLA0F23419g or KLLA0F27093g.
- C00002 ATP [cytoplasmic] + C00001 H2O [cytoplasmic] + C00078 L-Tryptophan [extracellular] → C00009 Orthophosphate [cytoplasmic] + C00008 ADP [cytoplasmic] + C00078 L-Tryptophan [cytoplasmic]. T02699 0 0 755 0 0 C7 (1.0ATP(CYTO)+1.0H2O(CYTO)+1.0L-Tryptophan(EXTR)=>1.0Orthophosphate(CYTO)+1.0ADP(CYTO)+1.0L-Tryptophan(CYTO)), encoded by KLLA0D03476g.
- C00002 ATP [cytoplasmic] + C00001 H2O [cytoplasmic] + C00078 L-Tryptophan [cytoplasmic] → C00009 Orthophosphate [cytoplasmic] + C00008 ADP [cytoplasmic] + C00078 L-Tryptophan [extracellular]. T02578 0 0 755 0 0 C7 (1.0ATP(CYTO)+1.0H2O(CYTO)+1.0L-Tryptophan(CYTO)=>1.0Orthophosphate(CYTO)+1.0ADP(CYTO)+1.0L-Tryptophan(EXTR)), encoded by KLLA0D04554g or KLLA0F21692g.
- C00078 L-Tryptophan [extracellular] + C00080 H+ [extracellular] → C00078 L-Tryptophan [cytoplasmic] + C00080 H+ [cytoplasmic]. T00928 C7 (1.0L-Tryptophan(EXTR)+1.0H+(EXTR)=>1.0L-Tryptophan(CYTO)+1.0H+(CYTO)), encoded by KLLA0A06666g or KLLA0A06886g or KLLA0A06930g or KLLA0A10813g or KLLA0A11770g or KLLA0B00385g or KLLA0B06776g or KLLA0B09922g or KLLA0B13233g or KLLA0B14685g or KLLA0C01606g or KLLA0C02277g or KLLA0C02343g or KLLA0C02365g or KLLA0C13277g or KLLA0C15521g or KLLA0C15873g or KLLA0D09779g or KLLA0D16830g or KLLA0E00507g or KLLA0E06931g or KLLA0E08559g or KLLA0E12959g or KLLA0E13795g or KLLA0E14675g or KLLA0E16281g or KLLA0E24993g or KLLA0F01012g or KLLA0F04125g or KLLA0F04257g or KLLA0F23419g or KLLA0F27093g.
- C00002 ATP [cytoplasmic] + C00001 H2O [cytoplasmic] + C00253 Nicotinate [extracellular] → C00009 Orthophosphate [cytoplasmic] + C00008 ADP [cytoplasmic] + C00253 Nicotinate [cytoplasmic]. T02699 0 0 760 0 0 C7 (1.0ATP(CYTO)+1.0H2O(CYTO)+1.0Nicotinate(EXTR)=>1.0Orthophosphate(CYTO)+1.0ADP(CYTO)+1.0Nicotinate(CYTO)), encoded by KLLA0D03476g.
- C00002 ATP [cytoplasmic] + C00001 H2O [cytoplasmic] + C00253 Nicotinate [cytoplasmic] → C00009 Orthophosphate [cytoplasmic] + C00008 ADP [cytoplasmic] + C00253 Nicotinate [extracellular]. T02578 0 0 760 0 0 C7 (1.0ATP(CYTO)+1.0H2O(CYTO)+1.0Nicotinate(CYTO)=>1.0Orthophosphate(CYTO)+1.0ADP(CYTO)+1.0Nicotinate(EXTR)), encoded by KLLA0D04554g or KLLA0F21692g.
- C00002 ATP [cytoplasmic] + C00001 H2O [cytoplasmic] + C00079 L-Phenylalanine [extracellular] → C00009 Orthophosphate [cytoplasmic] + C00008 ADP [cytoplasmic] + C00079 L-Phenylalanine [cytoplasmic]. T02699 0 0 773 0 0 C7 (1.0ATP(CYTO)+1.0H2O(CYTO)+1.0L-Phenylalanine(EXTR)=>1.0Orthophosphate(CYTO)+1.0ADP(CYTO)+1.0L-Phenylalanine(CYTO)), encoded by KLLA0D03476g.
- C00079 L-Phenylalanine [extracellular] ⇌ C00079 L-Phenylalanine [cytoplasmic]. T00283 C7 (1.0L-Phenylalanine(EXTR)<=>1.0L-Phenylalanine(CYTO)), encoded by KLLA0C07040g.
- C00002 ATP [cytoplasmic] + C00001 H2O [cytoplasmic] + C00079 L-Phenylalanine [cytoplasmic] → C00009 Orthophosphate [cytoplasmic] + C00008 ADP [cytoplasmic] + C00079 L-Phenylalanine [extracellular]. T02578 0 0 773 0 0 C7 (1.0ATP(CYTO)+1.0H2O(CYTO)+1.0L-Phenylalanine(CYTO)=>1.0Orthophosphate(CYTO)+1.0ADP(CYTO)+1.0L-Phenylalanine(EXTR)), encoded by KLLA0D04554g or KLLA0F21692g.
- C00079 L-Phenylalanine [extracellular] + C00080 H+ [extracellular] → C00079 L-Phenylalanine [cytoplasmic] + C00080 H+ [cytoplasmic]. T00923 1 0 C7 (1.0L-Phenylalanine(EXTR)+1.0H+(EXTR)=>1.0L-Phenylalanine(CYTO)+1.0H+(CYTO)), encoded by KLLA0A06666g or KLLA0A06886g or KLLA0A06930g or KLLA0A10813g or KLLA0A11770g or KLLA0B00385g or KLLA0B06776g or KLLA0B09922g or KLLA0B13233g or KLLA0B14685g or KLLA0C01606g or KLLA0C02277g or KLLA0C02343g or KLLA0C02365g or KLLA0C13277g or KLLA0C15521g or KLLA0C15873g or KLLA0D16830g or KLLA0E00507g or KLLA0E06931g or KLLA0E08559g or KLLA0E12959g or KLLA0E13795g or KLLA0E14675g or KLLA0E16281g or KLLA0E24993g or KLLA0F01012g or KLLA0F04125g or KLLA0F04257g or KLLA0F23419g or KLLA0F27093g.

Subsystem: Transporters pathway